Illustration of altered genes in the acute stage related to canonical apoptotic signaling pathways reveals activation of the Fas-Fas ligand pathway
Microarray Analysis of Lymphatic Tissue Reveals Stage-Specific, Gene Expression Signatures in HIV-1 Infection. Qingsheng Li, et al. J Immunol. ;183(3):1975-1982. PMC3552354, FIGURE 3

Illustration of altered genes in the acute stage related to canonical apoptotic signaling pathways reveals activation of the Fas-Fas ligand pathway. Ingenuity Pathways Analysis software was used to identify altered genes related to canonical apoptotic pathways; red indicates genes significantly increased in expression and black indicates no significant change in gene expression.

Candidate Homo sapiens genes, from OCR of the figure and alias matching: APOA2, APOA5, APOA1, APOA4
